Organism: Homo sapiens

Regulation collected from pathway and interaction resources:
- SP1 (Transcription factor Sp1) induces transcription of [this gene product] [DoRothEA-A, ExTRI, HTRI, HTRIdb, TRRUST, DoRothEA confidence A; PMID 15860659]
- SP3 (Transcription factor Sp3) induces transcription of [this gene product] [DoRothEA-A, ExTRI, HTRI, HTRIdb, TRRUST, DoRothEA confidence A; PMID 15860659]
- Small molecules without a cited paper, each acts on [this gene product]: 5291 [CancerDrugsDB]

Intercellular roles and location: intracellular, receptor

Target: CYP2F1
Identifier: P24903
Protein name: Cytochrome P450 2F1